Organism: Geobacillus sp. (strain WCH70)

Sub-pathway: 7,8-dihydroneopterin triphosphate from GTP
Step 1 of 1: GTP cyclohydrolase 1, gene folE (GWCH70_2153), UniProt C5D3E8, EC 3.5.4.16
  GTP + H2O = 7,8-dihydroneopterin 3'-triphosphate + formate + H(+) [RHEA:17473]
  Evidence for the pathway: by sequence model

Pathway: 7,8-dihydroneopterin triphosphate biosynthesis (cofactor biosynthesis) in Geobacillus sp. (strain WCH70).
